Source: MetaCyc pathway diagram

Processes:
1. glu <=> (2S, 3S)-3-methylaspartate
   catalysed by: glutamate mutase (MamA, MamB); glutamate mutase (MamA, glutamate mutase ε subunit) (inhibited by hydrazine); glutamate mutase (GlmE, GlmS)
2. (2S, 3S)-3-methylaspartate <=> mesaconate + ammonium
   catalysed by: 3-methylaspartase; Mal
3. mesaconate + succinyl-CoA => succinate + 2-methylfumaryl-CoA
   catalysed by: Mct
4. 2-methylfumaryl-CoA + H2O <=> (2R,3S)-β-methylmalyl-CoA
   catalysed by: Mch
5. (2R,3S)-β-methylmalyl-CoA <=> propanoyl-CoA + glyoxylate
   catalysed by: MclA (needs or is activated by Mg2+); L-malyl-CoA/β-methylmalyl-CoA lyase; β-methylmalyl-CoA lyase / malyl-CoA lyase; Mcl
6. ATP + propanoyl-CoA + hydrogencarbonate <=> H+ + phosphate + (S)-methylmalonyl-CoA + ADP
   catalysed by: propionyl-CoA carboxylase (Propionyl-CoA carboxylase alpha chain, mitochondrial, Propionyl-CoA carboxylase beta chain, mitochondrial); acyl CoA carboxylase holoenzyme (acyl CoA carboxylase biotin carboxylase subunit, acyl CoA carboxylase carboxyltransferase subunit, acyl CoA carboxylase biotin carboxyl carrier protein subunit) (needs or is activated by biotin) (inhibited by coenzyme A, malonyl-CoA, succinyl-CoA); propionyl-CoA carboxylase (propionyl-CoA carboxylase α subunit, propionyl-CoA carboxylase β subunit); propionyl-CoA carboxylase [mitochondrial matrix] (inhibited by K+ [mitochondrial matrix], Na+ [mitochondrial matrix]); propionyl-CoA carboxylase (PccA, PccB); propionyl-CoA carboxylase (propionyl-CoA carboxylase β subunit, propionyl-CoA carboxylase α subunit); acyl CoA carboxylase (PccB, AccC, AccB); PccB
7. (S)-methylmalonyl-CoA <=> (R)-methylmalonyl-CoA
   catalysed by: Epi; methylmalonyl-CoA epimerase [mitochondrial matrix]; DL-methylmalonyl-CoA racemase (needs or is activated by succinyl-CoA, Fe2+, Co2+, Mn2+) (inhibited by propanoyl-CoA, glutaryl-CoA, malonyl-CoA, butanoyl-CoA, EDTA, coenzyme A, acetyl-CoA, Cu2+, octanoyl-CoA, Zn2+, Cd2+); methylmalonyl-CoA epimerase; methylmalonyl CoA epimerase
8. (R)-methylmalonyl-CoA <=> succinyl-CoA
   catalysed by: methylmalonyl-CoA mutase [mitochondrion]; MCM; methylmalonyl-CoA mutase (methylmalonyl-CoA mutase β subunit, methylmalonyl-CoA mutase α subunit); methylmalonyl-CoA mutase (methylmalonyl-CoA mutase small subunit, methylmalonyl-CoA mutase large subunit); McmA; methylmalonyl-CoA mutase (MutA, MutB); methylmalonyl-CoA mutase; ScpA (needs or is activated by adenosylcobalamin) (inhibited by Zn2+, Mn2+)
9. ADP + succinyl-CoA + phosphate <=> ATP + succinate + coenzyme A
   catalysed by: succinyl-CoA synthetase; (ADP-forming) succinyl-CoA ligase (succinyl-CoA ligase alpha subunit, (ADP-forming) succinyl-CoA ligase beta subunit); succinyl-CoA synthetase (succinyl-CoA synthetase β subunit, succinyl-CoA synthetase α-2 subunit); succinyl-CoA synthetase (succinyl-CoA synthetase α subunit, succinyl-CoA synthetase β subunit); succinyl-CoA synthetase (SucD, SucC); succinyl-CoA synthetase (SucD, SucC) (needs or is activated by Mg2+, ADP); Succinyl-CoA ligase [ADP-forming] (SucD, SucC); succinate-CoA ligase; succinyl-CoA synthetase [mitochondrion]
10. an electron-transfer quinone + succinate => fumarate + an electron-transfer quinol
   catalysed by: succinate dehydrogenase complex (complex II subunit 7, complex II subunit 6, complex II subunit 4, complex II subunit 2, complex II subunit 3, complex II subunit 5, complex II subunit 8, complex II subunit 1) (needs or is activated by UQH2 [mitochondrial membrane part], ATP [mitochondrial membrane part]) (inhibited by oxaloacetate [mitochondrial membrane part], thenoyl trifluoro acetone [mitochondrial membrane part]); SdhA [membrane]; SDH (succinate dehydrogenase membrane anchor subunit, succinate dehydrogenase iron-sulfur protein subunit, succinate dehydrogenase cytochrome b, succinate dehydrogenase flavoprotein)
11. H2O + fumarate <=> (S)-malate
   catalysed by: fumarase; FumB (inhibited by superoxide); fumarate hydratase; FumC; FumC (inhibited by citrate, tungstate); FumA (needs or is activated by a [4Fe-4S] iron-sulfur cluster) (inhibited by Zn2+, 2-hydroxy-3-nitropropionate, Ag+, Cd2+, Hg2+, superoxide); fumarase (inhibited by NAD+ [mitochondrial matrix], meso-tartrate [mitochondrial matrix], ATP [mitochondrial matrix]); FumE; FumD
12. glyoxylate + acetyl-CoA <=> (S)-malyl-CoA
   catalysed by: Mcl; MclA (needs or is activated by Mg2+); β-methylmalyl-CoA lyase / malyl-CoA lyase (needs or is activated by Mn2+); L-malyl-CoA/β-methylmalyl-CoA lyase; MclA (needs or is activated by Mg2+) (inhibited by (R)-malyl-CoA); AceB
13. H2O + (S)-malyl-CoA => coenzyme A + H+ + (S)-malate
14. (S)-malate + NAD+ <=> H+ + oxaloacetate + NADH
   catalysed by: malate dehydrogenase (NAD) [chloroplast]; malate dehydrogenase; malate dehydrogenase (NAD); Mdh; cytosolic malate dehydrogenase; mitochondrial malate dehydrogenase [mitochondrial matrix]; malate dehydrogenase [mitochondrion]
15. H2O + oxaloacetate + acetyl-CoA => citrate + coenzyme A + H+
   catalysed by: AarA; PrpC; citrate synthase; citrate synthase (mitochondrial) [mitochondrion]; YPR001W; GltA; CitZ; GltA (needs or is activated by acetyl-CoA, K+) (inhibited by NADH, propanoyl-CoA, NAD+, carboxymethyl-CoA, ATP, oxaloacetate, 2-oxoglutarate)
16. citrate <=> cis-aconitate + H2O
   catalysed by: AcnA; aconitase; YLR304C; Acn; IRP1; AcnB; mitochondrial aconitate hydratase [mitochondrial matrix]
17. cis-aconitate + H2O <=> D-threo-isocitrate
   catalysed by: aconitase; mitochondrial aconitate hydratase [mitochondrial matrix]; YLR304C; AcnA; IRP1; Acn; AcnB
18. NADP+ + D-threo-isocitrate <=> NADPH + CO2 + 2-oxoglutarate
   catalysed by: IDP; Icd (needs or is activated by Mn2+) (inhibited by 3-oxalomalate, glyoxylate, oxaloacetate, phenylglyoxal, phosphoenolpyruvate); Rv3339c; Icd; NADP-dependent isocitrate dehydrogenase (inhibited by 2-oxoglutarate); NADP+-dependent isocitrate dehydrogenase; Idh (needs or is activated by NADPH) (inhibited by oxaloacetate); mitochondrial NADP(+)-dependent isocitrate dehydrogenase
19. NAD+ + H2O + glu <=> H+ + ammonium + NADH + 2-oxoglutarate
   catalysed by: GdhA; GdhA (needs or is activated by gln, met, asn, cys, tyr, arg, val, lys, ser, thr, his, phe, ile, asp, gly, ala, trp, leu) (inhibited by NADP+, succinate, adipate, oxaloacetate, glutarate, 2-oxoglutarate, hydroxylamine, (S)-malate, NADH, fumarate, glu); glutamate dehydrogenase (NAD-dependent); YDL215C; glutamate dehydrogenase

This is the pathway methylaspartate cycle

Identifier: PWY-6728
